Single LC-MS/MS Analysis to Quantify CoA Biosynthetic Intermediates and Short-Chain Acyl CoAs
A Single LC-MS/MS Analysis to Quantify CoA Biosynthetic Intermediates and Short-Chain Acyl CoAs. Anthony E. Jones, et al. Metabolites. 2021 Aug;11(8):468. PMC8401288, F1

The CoA biosynthetic pathway: the metabolites detected by the method detailed in this manuscript are highlighted in green. Abbreviations: PANK = pantothenate kinase; PPCS = phosphopantothenoylcysteine synthase; PPCDC = phosphopantothenoylcysteine decarboxylase; PPAT = phosphopantetheine adenylyl transferase; and DPCK = dephosphocoenzyme A kinase. The bifunctional enzyme Coenzyme A synthase (COASY) is comprised of PPAT and DPCK.

Text mining of the figure suggests these Homo sapiens genes: PPCS, PPCDC, COASY, PPAT, ACY1
Text mining of the figure suggests these Mus musculus genes: Ppcs, Ppcdc, Coasy, Ppat, Acy1
